Reaction: H2O + p-Nitrostyrene oxide <-> 1-(4-Nitrophenyl)ethane-1,2-diol (SABIO-RK)

Aspergillus niger: soluble epoxide hydrolase (EC 3.3.2.10).
  - H2O + p-Nitrostyrene oxide => 1-(4-Nitrophenyl)ethane-1,2-diol; rate law Michaelis-Menten; recombinant; concentration(p-Nitrostyrene oxide) 0 to 0.00088 M, Km(p-Nitrostyrene oxide) 0.000179 M, Vmax 0.001633 mol s^-1 g^-1
Aspergillus niger: soluble epoxide hydrolase (EC 3.3.2.10), hyl1 (Q9UR30). Source: Cloning and molecular characterization of a soluble epoxide hydrolase from Aspergillus niger that is related to mammalian microsomal epoxide hydrolase (PMID 10548561).
  - p-Nitrostyrene oxide + H2O => 1-(4-Nitrophenyl)ethane-1,2-diol; tissue mycelium
  values for mutant D348E, pH 7.4, 37.0 °C: Km(p-Nitrostyrene oxide) 5.7e-05 M
  values for wildtype: Km(p-Nitrostyrene oxide) 0.000179 M